H460 non-small cell lung cancer stem-like holoclones yield tumors with increased vascularity
H460 non-small cell lung cancer stem-like holoclones yield tumors with increased vascularity. Eugene Manley, et al. Cancer Lett. ;346(1):63-73. PMC3947657, F4

This network was identified by Ingenuity Pathway Analysis with an IPA score of 27 (Network 3, ). This network includes 16 genes that were significantly dysregulated in the H460 holoclone xenografts compared to H460 parental xenografts, with 11 of these genes related to angiogenesis (). Genes up regulated in holoclones are shown in red, and genes down regulated are shown in green, with the color intensity indicating the relative extent of up or down regulation. Solid lines indicate direct interactions, and dashed lined signify indirect interactions.

Text mining of the figure suggests these Homo sapiens genes: ADARB1, FMOD, FGF13, LUM, KCND2, DCN, ZNF300, CD36, NOX4, NTS, PKIB, ACE2
